# MAPKAPK subfamily
Organism: Homo sapiens
Source: scConnect, family

Members (3):
MAPKAPK2, MAPKAPK3, MAPKAPK5